One subsystem of Pseudomonas aeruginosa PA14 (BioModels MODEL2205090001), a genome-scale metabolic model of Pseudomonas aeruginosa UCBPP-PA14: 41 reactions and 36 genes.
The model assigns no subsystems; reactions are grouped by the KEGG pathway of their KEGG reaction, so a group may be only a fragment of its pathway.

reaction | equation | compartment | EC | gene rule | PMID
3-aminoacrylate hydrolase | 3-Aminoacrylate + H+ + H2O => Malonate semialdehyde + Ammonium | cytosol | 3.5.1.- | PA14_24610 | -
Cytosine deaminase | Cytosine + H+ + H2O => Ammonium + Uracil | cytosol | 3.5.4.1 | PA14_05690 | -
Dihydrouracil dehydrogenase (NADP) | 5,6-dihydrouracil + NADP+ <=> H+ + NADPH + Uracil | cytosol | 1.3.1.2, 1.3.1.1, 1.4.1.13, 1.4.1.14 | PA14_05740 and PA14_05750 | -
Deoxyuridine phosphorylase | Deoxyuridine + Phosphate <=> 2-Deoxy-D-ribose 1-phosphate + Uracil | cytosol | 2.4.2.4, 2.4.2.2, 2.4.2.3, 2.4.2.1 | PA14_44140 | -
Uracil phosphoribosyltransferase | 5-Phospho-alpha-D-ribose 1-diphosphate + Uracil => Diphosphate + UMP | cytosol | 2.4.2.9 | PA14_61470 or PA14_05270 | -
5'-nucleotidase (UMP) | H2O + UMP => Phosphate + Uridine | cytosol | 3.1.3.5 | PA14_17450 | -
Pyrimidine-nucleoside phosphorylase (uracil) | Phosphate + Uridine <=> Alpha-D-Ribose 1-phosphate + Uracil | cytosol | 2.4.2.2, 2.4.2.3 | PA14_44140 | -
UMP kinase | ATP + UMP <=> ADP + UDP | cytosol | 2.7.4.4, 2.7.4.14, 2.7.4.22 | PA14_17080 | -
Cytidylate kinase (CMP) | ATP + CMP <=> ADP + CDP | cytosol | 2.7.4.25, 2.7.4.14 | PA14_23320 | -
Nucleoside-diphosphate kinase (ATP:CDP) | ATP + CDP <=> ADP + CTP | cytosol | 2.7.4.6 | PA14_14820 | -
DCTP deaminase | CTP + H+ + H2O => Ammonium + UTP | cytosol | 3.5.4.13 | PA14_19090 | -
CTP synthase  NH3 | ATP + Ammonium + UTP => ADP + CTP + 2 H+ + Phosphate | cytosol | 6.3.4.2 | PA14_17290 | -
Nucleoside triphosphate pyrophosphorylase (ctp) | CTP + H2O => CMP + H+ + Diphosphate | cytosol | 3.6.1.8, 3.6.1.65, 3.6.1.9 | PA14_52160 | -
CTP synthase (glutamine) | ATP + L-Glutamine + H2O + UTP => ADP + CTP + L-Glutamate + 2 H+ + Phosphate | cytosol | 6.3.4.2 | PA14_17290 | -
Nucleoside-diphosphate kinase (ATP:UDP) | ATP + UDP <=> ADP + UTP | cytosol | 2.7.4.6 | PA14_14820 | -
Nucleoside triphosphate pyrophosphorylase (utp) | H2O + UTP => H+ + Diphosphate + UMP | cytosol | 3.6.1.8, 3.6.1.9 | PA14_52160 or PA14_58110 | -
Ribonucleoside-diphosphate reductase (CDP) | CDP + Reduced thioredoxin => DCDP + H2O + Oxidized thioredoxin | cytosol | 1.17.4.1 | PA14_49470 and PA14_49460 and PA14_69200 | -
Cytidylate kinase (dCMP) | ATP + DCMP <=> ADP + DCDP | cytosol | 2.7.4.25, 2.7.4.13, 2.7.4.14 | PA14_23320 | -
Nucleoside-diphosphate kinase (ATP:dCDP) | ATP + DCDP <=> ADP + DCTP | cytosol | 2.7.4.6 | PA14_14820 | -
DCTP deaminase | DCTP + H+ + H2O => DUTP + Ammonium | cytosol | 3.5.4.13, 3.6.1.23 | PA14_19090 or PA14_60120 | -
DUTP diphosphatase | DUTP + H2O => DUMP + H+ + Diphosphate | cytosol | 3.6.1.23, 3.6.1.-, 3.6.1.9 | PA14_70260 | -
5'-nucleotidase (dUMP) | DUMP + H2O => Deoxyuridine + Phosphate | cytosol | 3.1.3.89, 3.1.3.5 | PA14_17450 | -
Thymidylate synthase | DUMP + 5,10-Methylenetetrahydrofolate => 7,8-Dihydrofolate + DTMP | cytosol | 2.1.1.45 | PA14_04480 | -
DTMP kinase | ATP + DTMP <=> ADP + DTDP | cytosol | 2.7.4.9, 2.7.4.12, 2.7.4.13 | PA14_25740 | -
Nucleoside-diphosphate kinase (ATP:dTDP) | ATP + DTDP <=> ADP + DTTP | cytosol | 2.7.4.6 | PA14_14820 | -
5'-nucleotidase (dTMP) | DTMP + H2O => Phosphate + Thymidine | cytosol | 3.1.3.89, 3.1.3.35, 3.1.3.5 | PA14_17450 | -
Nucleoside-diphosphate kinase (ATP:dUDP) | ATP + DUDP <=> ADP + DUTP | cytosol | 2.7.4.6 | PA14_14820 | -
Thioredoxin reductase (NADPH) | H+ + NADPH + Oxidized thioredoxin => NADP+ + Reduced thioredoxin | cytosol | 1.8.1.9, 1.6.4.5 | (PA14_69200 and PA14_53290) or (PA14_30280 and PA14_69200) | -
Ribonucleoside-diphosphate reductase (UDP) | Reduced thioredoxin + UDP => DUDP + H2O + Oxidized thioredoxin | cytosol | 1.17.4.1 | PA14_49470 and PA14_49460 and PA14_69200 | -
Dihydroorotase | (S)-Dihydroorotate + H2O <=> N-Carbamoyl-L-aspartate + H+ | cytosol | 3.5.2.3 | PA14_05250 or PA14_18710 or PA14_73070 | -
Dihydropyrimidinase (5,6-dihydrouracil) | 5,6-dihydrouracil + H2O => H+ + N-Carbamoyl-beta-alanine | cytosol | 3.5.2.2 | PA14_05770 | -
B-ureidopropionase | 2 H+ + H2O + N-Carbamoyl-beta-alanine => Beta-Alanine + CO2 + Ammonium | cytosol | 3.5.1.6, 3.5.1.87 | PA14_05810 | -
5'-nucleotidase (dCMP) | DCMP + H2O => Deoxycytidine + Phosphate | cytosol | 3.1.3.89, 3.1.3.5 | PA14_17450 | -
5'-nucleotidase (CMP) | CMP + H2O => Cytidine + Phosphate | cytosol | 3.1.3.91, 3.1.3.5 | PA14_17450 | -
Orotidine-5'-phosphate decarboxylase | H+ + Orotidine 5'-phosphate => CO2 + UMP | cytosol | 4.1.1.23 | PA14_26890 | -
Orotate phosphoribosyltransferase | Orotidine 5'-phosphate + Diphosphate <=> Orotate + 5-Phospho-alpha-D-ribose 1-diphosphate | cytosol | 2.4.2.10 | PA14_70370 | -
Peroxyureidoacrylate hydrolase | H2O + Ureidoacrylate peracid => Carbamate + H+ + Peroxyaminoacrylate | cytosol | 3.5.1.110 | PA14_72660 | -
Fumarate dependent DHORD | (S)-Dihydroorotate + Fumarate => Orotate + Succinate | cytosol | 1.3.98.1, 1.3.5.2 | PA14_24640 | -
rJB00259i | Ubiquinone-9 + (S)-Dihydroorotate => Ubiquinol-9 + Orotate | cytosol | 1.3.5.2 | PA14_24640 | -
Carbamoyl-phosphate synthase (glutamine-hydrolysing) | 2 ATP + L-Glutamine + H2O + Bicarbonate => 2 ADP + Carbamoyl phosphate + L-Glutamate + 2 H+ + Phosphate | cytosol | 6.3.5.5 | PA14_62910 and PA14_62930 | -
Aspartate carbamoyltransferase | L-Aspartate + Carbamoyl phosphate => N-Carbamoyl-L-aspartate + H+ + Phosphate | cytosol | 2.1.3.2 | PA14_05260 | -

Genes: PA14_24610, PA14_05260, PA14_05690, PA14_17290, PA14_23320, PA14_19090, PA14_60120, PA14_05250, PA14_18710, PA14_73070, PA14_05770, PA14_25740, PA14_05740, PA14_05750, PA14_44140, PA14_70260, PA14_14820, PA14_17450, PA14_26890, PA14_70370, PA14_49470, PA14_49460, PA14_69200, PA14_04480, PA14_53290, PA14_30280, PA14_17080, PA14_05810, PA14_72660, PA14_24640, PA14_61470, PA14_05270, PA14_62910, PA14_62930, PA14_52160, PA14_58110

Subsystem: Pyrimidine metabolism